cypermethrin
Gallus gallus, Comparative Toxicogenomics Database, MeSH C017160

Interactions in context:
- cypermethrin binds to and results in increased activity of AR protein (PMID 33049310)
- [Chlorpyrifos co-treated with cypermethrin] results in decreased expression of BMP2 mRNA (PMID 31593814)
- [Chlorpyrifos co-treated with cypermethrin] results in decreased expression of BMP2 protein (PMID 31593814)
- [Chlorpyrifos co-treated with cypermethrin] results in decreased expression of BMP7 mRNA (PMID 31593814)
- [Chlorpyrifos co-treated with cypermethrin] results in increased expression of CASP3 mRNA (PMID 31593814)
- [Chlorpyrifos co-treated with cypermethrin] results in increased expression of CASP3 protein modified form (PMID 31593814)
- [Chlorpyrifos co-treated with cypermethrin] results in decreased expression of CDH1 mRNA (PMID 31593814)
- [Chlorpyrifos co-treated with cypermethrin] results in decreased expression of CDH1 protein (PMID 31593814)
- [Chlorpyrifos co-treated with cypermethrin] results in decreased expression of CDH2 mRNA (PMID 31593814)
- [Chlorpyrifos co-treated with cypermethrin] results in decreased expression of CDH2 protein (PMID 31593814)
- [Chlorpyrifos co-treated with cypermethrin] results in decreased expression of COL10A1 mRNA (PMID 31593814)
- cypermethrin binds to and results in increased activity of ESR1 protein (PMID 33049310)
- [Chlorpyrifos co-treated with cypermethrin] results in increased expression of FGF8 mRNA (PMID 31593814)
- [Chlorpyrifos co-treated with cypermethrin] results in decreased expression of GLI3 mRNA (PMID 31593814)
- [Chlorpyrifos co-treated with cypermethrin] results in decreased expression of HOXA10 mRNA (PMID 31593814)
- [Chlorpyrifos co-treated with cypermethrin] results in decreased expression of HOXA11 mRNA (PMID 31593814)
- [Chlorpyrifos co-treated with cypermethrin] results in decreased expression of L1CAM mRNA (PMID 31593814)
- [Chlorpyrifos co-treated with cypermethrin] results in decreased expression of PAX6 mRNA (PMID 31593814)
- [Chlorpyrifos co-treated with cypermethrin] results in decreased expression of PAX6 protein (PMID 31593814)
- [Chlorpyrifos co-treated with cypermethrin] results in decreased expression of PCNA mRNA (PMID 31593814)
- [Chlorpyrifos co-treated with cypermethrin] results in decreased expression of RUNX2 mRNA (PMID 31593814)
- [Chlorpyrifos co-treated with cypermethrin] results in decreased expression of SHH mRNA (PMID 31593814)
- [Chlorpyrifos co-treated with cypermethrin] results in decreased expression of SHH protein (PMID 31593814)
- [Chlorpyrifos co-treated with cypermethrin] results in decreased expression of SOX9 mRNA (PMID 31593814)
- [Chlorpyrifos co-treated with cypermethrin] results in decreased expression of WNT1 mRNA (PMID 31593814)
- [Chlorpyrifos co-treated with cypermethrin] results in decreased expression of WNT5A mRNA (PMID 31593814)
- [Chlorpyrifos co-treated with cypermethrin] results in decreased expression of WNT7A mRNA (PMID 31593814)

Effects on cell and tissue processes:
- [Chlorpyrifos co-treated with cypermethrin] results in increased negative regulation of collagen biosynthetic process, in Chick Embryo, Head (PMID 31593814)
- [[Chlorpyrifos co-treated with cypermethrin] results in increased negative regulation of collagen biosynthetic process] which results in decreased abundance of Hydroxyproline, in Chick Embryo, Head (PMID 31593814)
